JUP: innate immunity interactions
Curated in InnateDB. Organism: Homo sapiens.

APC physically interacts with JUP (physical interaction). far western blotting, PMID 8749329; two hybrid, PMID 20936779; pull down, PMID 8074697
CDH1 physically interacts with JUP (physical interaction; CDH1 dna). coimmunoprecipitation, epithelial cell, prostate cancer cell line, PMID 11801604; coimmunoprecipitation, kidney cell line, PMID 17524503; pull down, PMID 8074697
Complex of 5 interactors (physical interaction). anti tag coimmunoprecipitation, epithelial cell, epidermis, PMID 9700170
EED interacts with JUP (physical association). anti bait coimmunoprecipitation, epithelial cell, prostate gland, PMID 24457600; affinity chromatography technology, PMID 24457600
EGR1 interacts with JUP (physical association; JUP dna). chromatin immunoprecipitation assay, monocyte, peripheral blood, PMID 19374776
ERBB2 physically interacts with JUP (physical interaction). coimmunoprecipitation, gastric adenocarcinoma cell line, PMID 7999105; far western blotting, PMID 7702605
JUP interacts with CDH1 (physical association). affinity chromatography technology, PMID 9535896; affinity chromatography technology, PMID 7542250; affinity chromatography technology, PMID 1639850; affinity chromatography technology, PMID 8207061; anti bait coimmunoprecipitation, epithelial cell, bronchial epithelial cell line, PMID 16546130
JUP interacts with Pecam1 (physical association). affinity chromatography technology, epithelial cell, umbilical vein endothelial cell line, PMID 15766557
JUP physically interacts with Cdh1 (physical interaction; Cdh1 dna). far western blotting, PMID 8749329
JUP physically interacts with Ctnna1 (physical interaction). far western blotting, PMID 8749329
JUP physically interacts with PTPRF (physical interaction). coimmunoprecipitation, epithelial cell, breast adenocarcinoma cell line, PMID 10187801; gst pull down, kidney cell line, PMID 10187801; pull down, PMID 9245795